(GalNAc)2 (GlcNAc)4 (Man)3
KEGG glycan G00704

Properties:
- Mass: 1723.6
- Composition: (GalNAc)2 (GlcNAc)4 (Man)3

Reactions:
- UDP-N-acetyl-D-galactosamine + G05309 <=> UDP + G00704 (R07611, EC 2.4.1.244)

Cross-references:
- CCSD
- :
- 6735
- 16445
- 21834
- 25695
- 28601
- 31878
- 42605
- 46727
- GlyTouCan:
- G11960UF
- JCGGDB:
- JCGG-STR008242
